Organism: Homo sapiens

Complexes listed under this subunit:
- [this subunit] x2 [PDB; PDB:3lbs, PDB:3lc8]

Subunit: ATP6AP2